1,2-linoleoylphosphatidylcholine
Rattus norvegicus, Comparative Toxicogenomics Database, MeSH C002448

1,2-linoleoylphosphatidylcholine results in increased activity of protein:
- Chrna7 (PMID 19100751)

Interactions in context:
- 1,2-linoleoylphosphatidylcholine promotes the reaction [Acetylcholine results in increased activity of CHRNA7 protein] (PMID 19100751)
- Bungarotoxins inhibits the reaction [1,2-linoleoylphosphatidylcholine results in increased activity of CHRNA7 protein] (PMID 19100751)
